# Protoporphyrinogen IX + 3 Acceptor <=> Protoporphyrin + 3 Reduced acceptor
KEGG reaction R12605

Equation:
Protoporphyrinogen IX + 3 Acceptor <=> Protoporphyrin + 3 Reduced acceptor

Compounds:
Acceptor (C00028)
Reduced acceptor (C00030)
Protoporphyrinogen IX (C01079, C34H40N4O4)
Protoporphyrin (C02191, C34H34N4O4)

Substrate-product pairs:
Protoporphyrinogen IX / Protoporphyrin (RC00885)

Pathways:
Porphyrin metabolism (map00860)
Metabolic pathways (map01100)
Biosynthesis of cofactors (map01240)

Modules:
Heme biosynthesis, plants and bacteria, glutamate => heme (M00121)

Enzymes:
(EC 1.3.99.-)

Orthologs:
protoporphyrinogen IX oxidase (hemJ, K08973)

Comment:
protoporphyrinogen IX oxidase

Cross-references:
RHEA: 62003
